# butyrophilin-like protein 3/8/9
KEGG ortholog K28627
Symbol: BTNL3_8_9

## Functional classification
  KEGG Orthology (KO) > Not Included in Pathway or Brite > Unclassified: signaling and cellular processes > Others

## Genes in model organisms
  Homo sapiens (human): BTNL3, BTNL9, BTNL8
  Mus musculus (house mouse): Btnl9
  Rattus norvegicus (rat): Btnl9

## References
  Shibui A et al. Cloning, expression analysis, and chromosomal localization of a novel butyrophilin-like receptor. J Hum Genet 44:249-52 (1999) doi:10.1007/s100380050153
  Chapoval AI et al. BTNL8, a butyrophilin-like molecule that costimulates the primary immune response. Mol Immunol 56:819-28 (2013) doi:10.1016/j.molimm.2013.08.003
  Zhang H et al. LncRNA CALML3-AS1 modulated by m(6)A modification induces BTNL9 methylation to drive non-small-cell lung cancer progression. Cancer Gene Ther 30:1649-1662 (2023) doi:10.1038/s41417-023-00670-7
